# RPS6KA5
Type: protein
Organism: Homo sapiens
Identifier: O75582
Protein name: Ribosomal protein S6 kinase alpha-5

Targets:
1. RPS6KA5 up-regulates the activity of ATF1 by phosphorylation at Ser63. PMID 11909979, PMID 12414794
2. RPS6KA5 stabilizes ATXN1 by phosphorylation. PMID 23719381
3. RPS6KA5 up-regulates CREB1 by phosphorylation at Ser119. PMID 9687510
4. RPS6KA5 up-regulates the activity of CTNNB1 by phosphorylation at Ser552. PMID 27196759
5. RPS6KA5 up-regulates ELK1 by phosphorylation at Ser383. PMID 11145955
6. RPS6KA5 up-regulates the activity of ETV1 by phosphorylation at Ser216. PMID 12213813
7. RPS6KA5 up-regulates H2AC11 by phosphorylation at Ser2. PMID 15010469
8. RPS6KA5 up-regulates the activity of H2AW by phosphorylation at Ser2. PMID 15010469
9. RPS6KA5 up-regulates the activity of H3-3A by phosphorylation at Ser11. PMID 18508628
10. RPS6KA5 up-regulates NfKb-p65/p50 (complex) by phosphorylation. PMID 12628924
11. RPS6KA5 up-regulates the activity of PLA2G4A by phosphorylation at Ser727. PMID 10978317
12. RPS6KA5 up-regulates RELA by phosphorylation at Ser276; target in NfKb-p65/p50. PMID 12628924
13. RPS6KA5 up-regulates the activity of RPS6KA5 by phosphorylation at Ser381, Ser212, Ser376. PMID 15568999
14. RPS6KA5 up-regulates STAT3 by phosphorylation at Ser727. PMID 12763138, PMID 20626350
15. RPS6KA5 up-regulates TH by phosphorylation at Ser40. PMID 12421349
16. RPS6KA5 down-regulates the activity of BAD by phosphorylation at Ser118. PMID 12213813
17. RPS6KA5 down-regulates the activity of EIF4EBP1 by phosphorylation at Thr45, Thr37, Thr70, Thr46, Ser65. PMID 11777913, PMID 12213813
18. RPS6KA5 down-regulates the activity of H3-3A by phosphorylation at Ser11, Ser29. PMID 15994958, PMID 14625384, PMID 10464286, PMID 18508628
19. RPS6KA5 down-regulates the activity of H3C1 by phosphorylation at Ser11, Ser29. PMID 14625384, PMID 15994958, PMID 10464286, PMID 20129940
20. RPS6KA5 down-regulates the activity of HMGN1 by phosphorylation at Ser7. PMID 12213813
21. RPS6KA5 down-regulates Histone H2A (protein family) by phosphorylation. PMID 15010469
22. RPS6KA5 down-regulates the activity of Histone H3 (protein family) by phosphorylation. PMID 10464286
23. RPS6KA5 acts, with unknown effect, on H3-4 by phosphorylation at Ser11, Ser29. PMID 12773393
24. RPS6KA5 acts, with unknown effect, on NR4A1 by phosphorylation at Ser351. PMID 16223362
25. RPS6KA5 acts, with unknown effect, on RPS6KA5 by phosphorylation at Ser752, Ser750, Ser758. PMID 15568999